NUFIP2 (Homo sapiens): relations recorded in Comparative Toxicogenomics Database
Gene-to-gene relations here were derived automatically, often by joining two papers through a shared chemical. They need not mean that one gene acts on the other.

NUFIP2 has its expression controlled by FGF2 [PMID 37664457]; NOG [PMID 27188386].
NUFIP2 has its state changed by OGA.
NUFIP2 is affected by Bisphenol B [PMID 34186270]; FR900359 [PMID 37730182]; Zinc deficiency [PMID 18593933]; acrylamide [PMID 32763439]; benzo[a]pyrene [PMID 30157460]; benzo[a]pyrene diol epoxide I [PMID 19150397]; benzo[e]pyrene [PMID 30157460]; bisphenol A [PMID 37567409]; caffeine [PMID 35688186]; cisplatin [PMID 27594783]; coumarin [PMID 35688186]; dorsomorphin [PMID 27188386]; doxorubicin [PMID 29803840]; enzyme inhibitor [PMID 23301498]; ethyl methanesulfonate [PMID 23649840]; formaldehyde [PMID 20655997]; indometacin [PMID 16984733]; isobutanol [PMID 29432896]; ivermectin [PMID 32959892]; methapyrilene [PMID 30157460]; methyl methanesulfonate [PMID 23649840]; methylisothiazolinone [PMID 31629900]; methylmercury chloride [PMID 28001369]; paracetamol [PMID 22230336]; quercetin [PMID 35688186].
NUFIP2 is affected by ribonucleotide; tetrahydropalmatine [PMID 20109541]; urethane [PMID 28818685]; valproic acid [PMID 23179753, 24383497, 24935251, 25979313, 26272509, 27188386 and 1 more].